Organism: Bacillus cereus (strain AH187)

Sub-pathway: L-tryptophan from chorismate
Step 2 of 5: Anthranilate phosphoribosyltransferase, gene trpD (BCAH187_A1395), UniProt B7I0E9, EC 2.4.2.18
  N-(5-phospho-beta-D-ribosyl)anthranilate + diphosphate = 5-phospho-alpha-D-ribose 1-diphosphate + anthranilate [RHEA:11768]
  Cofactors: Mg(2+)
  Evidence for the pathway: by sequence model
Step 3 of 5: N-(5'-phosphoribosyl)anthranilate isomerase, gene trpF (BCAH187_A1397), UniProt B7I0F1, EC 5.3.1.24
  N-(5-phospho-beta-D-ribosyl)anthranilate = 1-(2-carboxyphenylamino)-1-deoxy-D-ribulose 5-phosphate [RHEA:21540]
  Evidence for the pathway: by sequence model
Step 4 of 5: Indole-3-glycerol phosphate synthase, gene trpC (BCAH187_A1396), UniProt B7I0F0, EC 4.1.1.48
  1-(2-carboxyphenylamino)-1-deoxy-D-ribulose 5-phosphate + H(+) = (1S,2R)-1-C-(indol-3-yl)glycerol 3-phosphate + CO2 + H2O [RHEA:23476]
  Evidence for the pathway: by sequence model
Step 5 of 5: Tryptophan synthase alpha chain, gene trpA (BCAH187_A1399), UniProt B7I0F3, EC 4.2.1.20
  (1S,2R)-1-C-(indol-3-yl)glycerol 3-phosphate + L-serine = D-glyceraldehyde 3-phosphate + L-tryptophan + H2O [RHEA:10532]
  Evidence for the pathway: by sequence model
Step 5 of 5: Tryptophan synthase beta chain, gene trpB (BCAH187_A1398), UniProt B7I0F2, EC 4.2.1.20
  (1S,2R)-1-C-(indol-3-yl)glycerol 3-phosphate + L-serine = D-glyceraldehyde 3-phosphate + L-tryptophan + H2O [RHEA:10532]
  Cofactors: pyridoxal 5'-phosphate
  Evidence for the pathway: by sequence model

Pathway: L-tryptophan biosynthesis (amino-acid biosynthesis) in Bacillus cereus (strain AH187).
